One subsystem of Recon3D flux-consistent model, a genome-scale metabolic model of Homo sapiens, version 3.01: 2 reactions.

1. PROTEIN BS
   0.386 L-Glutamate + 0.359 L-Aspartate + 0.6 L-Alanine + 0.2881 L-Asparagine + 0.145 L-Cysteine + 0.322 L-Glutamine + 0.538 Glycine + 0.43 L-Serine + 0.386 L-Threonine + 0.57 L-Lysine + 0.377 L-Arginine + 0.138 L-Methionine + 0.143 L-Histidine + 0.182 L-Tyrosine + 0.324 L-Isoleucine + 0.564 L-Leucine + 0.044 L-Tryptophan + 0.219 L-Phenylalanine + 0.313 L-Proline + 0.416 L-Valine -> protein  (cytosol)

Boundary reactions, cytosol, leaves the system: protein.

Subsystem: Protein formation